MNXR200099: phospholipase A2

Reaction: (9Z,12Z,15Z)-octadecatrienoate + a glycerolipid = (9Z,12Z,15Z)-octadecatrienoyl-containing glycerolipid + H2O
Not balanced or not checked.
Compounds:
- (9Z,12Z,15Z)-octadecatrienoate (MNXM1108303; chebi:32387), C18H29O2, charge -1, SMILES CC/C=C\C/C=C\C/C=C\CCCCCCCC(=O)[O-]
- a glycerolipid (MNXM55310; metacycM:Glycerolipids), H4*, charge 0, SMILES [H][*]([H])([H])[H]
- (9Z,12Z,15Z)-octadecatrienoyl-containing glycerolipid (MNXM15936; chebi:90078), C18H29O*, charge 0, SMILES [*]C(=O)CCCCCCC/C=C\C/C=C\C/C=C\CC
- H2O (WATER; mnx:WATER), H2O, charge 0, SMILES [H]O[H]
EC numbers: 3.1.1.4 (phospholipase A2)

The same reaction in each source database:
- MetaCyc RXN-23518: a [glycerolipid]-alpha-linolenate + H2O => alpha-linolenate + a glycerolipid + H+
